MNXR199810: reaction in the MetaNetX namespace

Reaction: 2,3-bis-O-(geranylfarnesyl)-sn-glycerol 1-phosphate (MNXM1378081) + 20 a reduced ferredoxin [iron-sulfur] cluster (MNXM169) + 20 H(+) (MNXM1) = 2,3-bis-O-sesterterpanyl-sn-glycerol 1-phosphate (MNXM1559706) + 20 an oxidized ferredoxin [iron-sulfur] cluster (MNXM178)
Mass and charge balanced.
EC numbers: 1.3.7.M2

The same reaction in each source database:
- MetaCyc RXN-23121: 2,3-bis-O-sesterterpanyl-sn-glycerol 1-phosphate + 20 an oxidized ferredoxin [iron-sulfur] cluster <= 2,3-bis-O-geranylfarnesyl-sn-glycerol 1-phosphate + 20 a reduced ferredoxin [iron-sulfur] cluster + 20 H+
